MNXR203077: reaction in the MetaNetX namespace

Reaction: adenosine 3',5'-bisphosphate (MNXM1103458) + sulfosungeidine F (MNXM1411117) + H(+) (MNXM1) = 3'-phosphoadenylyl sulfate (MNXM1104555) + sungeidine F (MNXM1402424)
Mass and charge balanced.
Compounds:
- adenosine 3',5'-bisphosphate (MNXM1103458; chebi:58343), C10H11N5O10P2, charge -4, SMILES NC1=NC=NC2=C1N=CN2[C@@H]1O[C@H](COP(=O)([O-])[O-])[C@@H](OP(=O)([O-])[O-])[C@H]1O
- sulfosungeidine F (MNXM1411117; chebi:230528), C30H20NO7S2, charge -1, SMILES CC1=CC(=O)[C@H]2C3=CC=CC4=C3[C@H]3[C@@H]1[C@@H]2CN3C1=CC=C2C(=O)SC3=C2C1=C4C1=C3[C@@H](OS(=O)(=O)[O-])[C@H](O)C=C1
- H(+) (MNXM1; mnx:PROTON), H, charge 1, SMILES [H+]
- 3'-phosphoadenylyl sulfate (MNXM1104555; chebi:58339), C10H11N5O13P2S, charge -4, SMILES NC1=NC=NC2=C1N=CN2[C@@H]1O[C@H](COP(=O)([O-])OS(=O)(=O)[O-])[C@@H](OP(=O)([O-])[O-])[C@H]1O
- sungeidine F (MNXM1402424; chebi:220887), C30H21NO4S, charge 0, SMILES CC1=CC(=O)[C@H]2C3=CC=CC4=C3[C@H]3[C@@H]1[C@@H]2CN3C1=CC=C2C(=O)SC3=C2C1=C4C1=C3[C@@H](O)[C@H](O)C=C1

The same reaction in each source database:
- Rhea 79727: sungeidine F + 3'-phosphoadenylyl sulfate = sulfosungeidine F + adenosine 3',5'-bisphosphate + H(+)
